Dutta-Roy2015 - Opening of the multiple AMPA receptor conductance states (BioModels BIOMD0000000569)

Organism: Homo sapiens
Publication: PMID 25629405
Annotated as: GO:0004971

Dutta-Roy2015 - Opening of the multiple AMPA receptor conductance states
This model is described in the article:
Ligand-dependent opening of the multiple AMPA receptor conductance States: a concerted model.
Dutta-Roy R, Rosenmund C, Edelstein SJ, Le Novère N.
PLoS ONE 2015; 10(1): e0116616
Abstract:
Modulation of the properties of AMPA receptors at the post-synaptic membrane is one of the main suggested mechanisms underlying fast synaptic transmission in the central nervous system of vertebrates. Electrophysiological recordings of single channels stimulated with agonists showed that both recombinant and native AMPA receptors visit multiple conductance states in an agonist concentration dependent manner. We propose an allosteric model of the multiple conductance states based on concerted conformational transitions of the four subunits, as an iris diaphragm. Our model predicts that the thermodynamic behaviour of the conductance states upon full and partial agonist stimulations can be described with increased affinity of receptors as they progress to higher conductance states. The model also predicts the existence of AMPA receptors in non-liganded conductive substates. However, the probability of spontaneous openings decreases with increasing conductances. Finally, we predict that the large conductance states are stabilized within the rise phase of a whole-cell EPSC in glutamatergic hippocampal neurons. Our model provides a mechanistic link between ligand concentration and conductance states that can explain thermodynamic and kinetic features of AMPA receptor gating.

Compartments: synapse (size 1e-16) FMA:55675

Species
- B0: initial 8.30269e-07; UniProt Q13002 GRIK2; UniProt P42263 GRIA3. The amount must be divided by 50 to simulate a single receptor (scale down the volume too).
- S0: initial 0
- B1: initial 0
- S1: initial 0
- B2: initial 0
- S2: initial 0
- B3: initial 0
- S3: initial 0
- B4: initial 0
- S4: initial 0
- M0: initial 0
- M1: initial 0
- M2: initial 0
- M3: initial 0
- M4: initial 0
- L0: initial 0
- L1: initial 0
- L2: initial 0
- L3: initial 0
- L4: initial 0
- glu: initial 0.000830269; CHEBI:18237

Reactions
1. B0 -> S0: B0 => S0
   modifier: B0
   rate = synapse * BSk0 * B0
2. S0 -> B0: S0 => B0
   modifier: S0
   rate = synapse * SBk0 * S0
3. B1 -> S1: B1 => S1
   modifier: B1
   rate = synapse * BSk1 * B1
4. S1 -> B1: S1 => B1
   modifier: S1
   rate = synapse * SBk1 * S1
5. B2 -> S2: B2 => S2
   modifier: B2
   rate = synapse * BSk2 * B2
6. S2 -> B2: S2 => B2
   modifier: S2
   rate = synapse * SBk2 * S2
7. B3 -> S3: B3 => S3
   modifier: B3
   rate = synapse * BSk3 * B3
8. S3 -> B3: S3 => B3
   modifier: S3
   rate = synapse * SBk3 * S3
9. B4 -> S4: B4 => S4
   modifier: B4
   rate = synapse * BSk4 * B4
10. S4 -> B4: S4 => B4
   modifier: S4
   rate = synapse * SBk4 * S4
11. S0 -> M0: S0 => M0
   modifier: S0
   rate = synapse * SMk0 * S0
12. M0 -> S0: M0 => S0
   modifier: M0
   rate = synapse * MSk0 * M0
13. S1 -> M1: S1 => M1
   modifier: S1
   rate = synapse * SMk1 * S1
14. M1 -> S1: M1 => S1
   modifier: M1
   rate = synapse * MSk1 * M1
15. S2 -> M2: S2 => M2
   modifier: S2
   rate = synapse * SMk2 * S2
16. M2 -> S2: M2 => S2
   modifier: M2
   rate = synapse * MSk2 * M2
17. S3 -> M3 : S3 => M3
   modifier: S3
   rate = synapse * SMk3 * S3
18. M3 -> S3: M3 => S3
   modifier: M3
   rate = synapse * MSk3 * M3
19. S4 -> M4: S4 => M4
   modifier: S4
   rate = synapse * SMk4 * S4
20. M4 -> S4: M4 => S4
   modifier: M4
   rate = synapse * MSk4 * M4
21. M0 -> L0: M0 => L0
   modifier: M0
   rate = synapse * MLk0 * M0
22. L0 -> M0: L0 => M0
   modifier: L0
   rate = synapse * LMk0 * L0
23. M1 -> L1: M1 => L1
   modifier: M1
   rate = synapse * MLk1 * M1
24. L1 -> M1: L1 => M1
   modifier: L1
   rate = synapse * LMk1 * L1
25. M2 -> L2: M2 => L2
   modifier: M2
   rate = synapse * MLk2 * M2
26. L2 -> M2: L2 => M2
   modifier: L2
   rate = synapse * LMk2 * L2
27. M3 -> L3: M3 => L3
   modifier: M3
   rate = synapse * MLk3 * M3
28. L3 -> M3: L3 => M3
   modifier: L3
   rate = synapse * LMk3 * L3
29. M4 -> L4: M4 => L4
   modifier: M4
   rate = synapse * MLk4 * M4
30. L4 -> M4: L4 => M4
   modifier: L4
   rate = synapse * LMk4 * L4
31. B0 -> B1: B0 + glu => B1
   modifiers: B0, glu
   rate = synapse * Ligand_Binding_1(Bkon, B0, glu)
32. B1 -> B0: B1 => B0 + glu
   modifier: B1
   rate = synapse * Ligand_Unbinding_1(Bkoff, B1)
33. B1 -> B2: B1 + glu => B2
   modifiers: B1, glu
   rate = synapse * Ligand_Binding_2(Bkon, B1, glu)
34. B2 -> B1: B2 => B1 + glu
   modifier: B2
   rate = synapse * Ligand_Unbinding_2(Bkoff, B2)
35. B2 -> B3: B2 + glu => B3
   modifiers: B2, glu
   rate = synapse * Ligand_Binding_3(Bkon, B2, glu)
36. B3 -> B2: B3 => B2 + glu
   modifier: B3
   rate = synapse * Ligand_Unbinding_3(Bkoff, B3)
37. B3 -> B4: B3 + glu => B4
   modifiers: B3, glu
   rate = synapse * Ligand_Binding_4(Bkon, B3, glu)
38. B4 -> B3: B4 => B3 + glu
   modifier: B4
   rate = synapse * Ligand_Unbinding_4(Bkoff, B4)
39. S0 -> S1: S0 + glu => S1
   modifiers: S0, glu
   rate = synapse * Ligand_Binding_1(Skon, S0, glu)
40. S1 -> S0: S1 => S0 + glu
   modifier: S1
   rate = synapse * Ligand_Unbinding_1(Skoff, S1)
41. S1 -> S2: S1 + glu => S2
   modifiers: S1, glu
   rate = synapse * Ligand_Binding_2(Skon, S1, glu)
42. S2 -> S1: S2 => S1 + glu
   modifier: S2
   rate = synapse * Ligand_Unbinding_2(Skoff, S2)
43. S2 -> S3: S2 + glu => S3
   modifiers: S2, glu
   rate = synapse * Ligand_Binding_3(Skon, S2, glu)
44. S3 -> S2: S3 => S2 + glu
   modifier: S3
   rate = synapse * Ligand_Unbinding_3(Skoff, S3)
45. S3 -> S4: S3 + glu => S4
   modifiers: S3, glu
   rate = synapse * Ligand_Binding_4(Skon, S3, glu)
46. S4 -> S3: S4 => S3 + glu
   modifier: S4
   rate = synapse * Ligand_Unbinding_4(Skoff, S4)
47. M0 -> M1: M0 + glu => M1
   modifiers: M0, glu
   rate = synapse * Ligand_Binding_1(Mkon, M0, glu)
48. M1 -> M0: M1 => M0 + glu
   modifier: M1
   rate = synapse * Ligand_Unbinding_1(Mkoff, M1)
49. M1 -> M2: M1 + glu => M2
   modifiers: M1, glu
   rate = synapse * Ligand_Binding_2(Mkon, M1, glu)
50. M2 -> M1: M2 => M1 + glu
   modifier: M2
   rate = synapse * Ligand_Unbinding_2(Mkoff, M2)
51. M2 -> M3: M2 + glu => M3
   modifiers: M2, glu
   rate = synapse * Ligand_Binding_3(Mkon, M2, glu)
52. M3 -> M2: M3 => M2 + glu
   modifier: M3
   rate = synapse * Ligand_Unbinding_3(Mkoff, M3)
53. M3 -> M4: M3 + glu => M4
   modifier: M3
   rate = synapse * Ligand_Unbinding_4(Mkon, M3)
54. M4 -> M3: M4 => M3 + glu
   modifier: M4
   rate = synapse * Ligand_Unbinding_4(Mkoff, M4)
55. L0 -> L1 : L0 + glu => L1
   modifiers: L0, glu
   rate = synapse * Ligand_Binding_1(Lkon, L0, glu)
56. L1 -> L0: L1 => L0 + glu
   modifier: L1
   rate = synapse * Ligand_Unbinding_1(Lkoff, L1)
57. L1 -> L2: L1 + glu => L2
   modifiers: L1, glu
   rate = synapse * Ligand_Binding_2(Lkon, L1, glu)
58. L2 -> L1: L2 => L1 + glu
   modifier: L2
   rate = synapse * Ligand_Unbinding_2(Lkoff, L2)
59. L2 -> L3: L2 + glu => L3
   modifiers: L2, glu
   rate = synapse * Ligand_Binding_3(Lkon, L2, glu)
60. L3 -> L2: L3 => L2 + glu
   modifier: L3
   rate = synapse * Ligand_Unbinding_3(Lkoff, L3)
61. L3 -> L4: L3 + glu => L4
   modifiers: L3, glu
   rate = synapse * Ligand_Binding_4(Lkon, L3, glu)
62. L4 -> L3: L4 => L3 + glu
   modifier: L4
   rate = synapse * Ligand_Unbinding_4(Lkoff, L4)

Functions
- Ligand_Binding_1(k, R, L) = 4 * k * R * L
- Ligand_Binding_2(k, R, L) = 3 * k * R * L
- Ligand_Binding_3(k, R, L) = 2 * k * R * L
- Ligand_Binding_4(k, R, L) = k * R * L
- Ligand_Unbinding_1(k, R) = k * R
- Ligand_Unbinding_2(k, R) = 2 * k * R
- Ligand_Unbinding_3(k, R) = 3 * k * R
- Ligand_Unbinding_4(k, R) = 4 * k * R

Parameters
Bkon = 5e+06; Bkoff = 4495; Skon = 5e+06; Skoff = 270.4; Mkon = 5e+06; Mkoff = 16.65; Lkon = 5e+06; Lkoff = 1.149; BSk0 = 1083.6; SBk0 = 238095; BSk1 = 4420.11; SBk1 = 58369.6
BSk2 = 18030; SBk2 = 14309.5; BSk3 = 73545.9; SBk3 = 3508.01; BSk4 = 300000; SBk4 = 860; SMk0 = 75.8912; MSk0 = 38212.6; SMk1 = 305.774; MSk1 = 9484.12; SMk2 = 1232; MSk2 = 2353.9
SMk3 = 4963.87; MSk3 = 584.222; SMk4 = 20000; MSk4 = 145; MLk0 = 238.05; LMk0 = 145138; MLk1 = 906.241; LMk1 = 38124.5; MLk2 = 3450; LMk2 = 10014.5; MLk3 = 13133.9; LMk3 = 2630.59
MLk4 = 50000; LMk4 = 691; BSc = 0.0601; SMc = 0.0616; MLc = 0.069; p = 0.5

Initial assignments
- BSk0 = BSk1 * BSc^p
- SBk0 = SBk1 / BSc^p
- BSk1 = BSk2 * BSc^p
- SBk1 = SBk2 / BSc^p
- BSk2 = BSk3 * BSc^p
- SBk2 = SBk3 / BSc^p
- BSk3 = BSk4 * BSc^p
- SBk3 = SBk4 / BSc^p
- SMk0 = SMk1 * SMc^p
- MSk0 = MSk1 / SMc^p
- SMk1 = SMk2 * SMc^p
- MSk1 = MSk2 / SMc^p
- SMk2 = SMk3 * SMc^p
- MSk2 = MSk3 / SMc^p
- SMk3 = SMk4 * SMc^p
- MSk3 = MSk4 / SMc^p
- MLk0 = MLk1 * MLc^p
- LMk0 = LMk1 / MLc^p
- MLk1 = MLk2 * MLc^p
- LMk1 = LMk2 / MLc^p
- MLk2 = MLk3 * MLc^p
- LMk2 = LMk3 / MLc^p
- MLk3 = MLk4 * MLc^p
- LMk3 = LMk4 / MLc^p